ARR3: innate immunity interactions
Curated in InnateDB. Organism: Homo sapiens.

ARR3 interacts with PLK4 (physical association). two hybrid, PMID 25416956
ARR3 interacts with ZBTB43 (physical association). two hybrid, PMID 25416956
ZNF496 interacts with ARR3 (physical association). pull down, T cell, embryonic kidney cell line, PMID 16189514; affinity chromatography technology, PMID 16189514; two hybrid, PMID 25416956